Relations of Homo sapiens EIF4A2 in Comparative Toxicogenomics Database, through Pathway Commons
This database curates links between chemicals and genes. Its gene-to-gene pairs are inferred by rule, often only because both genes are linked to the same chemical, so the cited papers may not show a direct effect.

EIF4A2 has its expression controlled by NAT10 [PMID 35877022].
EIF4A2 is affected by (-)-demecolcine [PMID 23649840]; (-)-epigallocatechin 3-gallate [PMID 22079256]; 2-methylcholine [PMID 21179406]; Arsenic [PMID 25304211]; Bisphenol B [PMID 34186270]; CD437 [PMID 12958071]; DDT [PMID 25014179]; Gold [PMID 25523186]; Lactic Acid [PMID 30851411]; N(alpha)-methyl-L-tryptophan [PMID 31054353]; Resveratrol [PMID 15767336, 23557933]; Vincristine [PMID 23649840]; acetaldehyde [PMID 23416264]; acrolein [PMID 32699268]; all-trans-retinoic acid [PMID 15498508, 16604517, 23724009]; alpha-pinene [PMID 32699268]; aristolochic acid A [PMID 33212167]; benzo[a]pyrene [PMID 32717239]; bisphenol A [PMID 30903817, 32145629, 37567409]; carbamazepine [PMID 24752500, 25979313]; chloropicrin [PMID 26352163]; cobalt dichloride [PMID 19376846]; copper(II) sulfate [PMID 19549813]; cyclosporin A [PMID 25562108]; diclofenac [PMID 24752500].
EIF4A2 is affected by dicrotophos [PMID 28302478]; diethylstilbestrol [PMID 36621641]; doxorubicin [PMID 29803840]; formaldehyde [PMID 23649840]; hydrogen peroxide [PMID 20044591]; iron dichloride [PMID 35984750]; ivermectin [PMID 32959892]; methyl methanesulfonate [PMID 23649840]; methylisothiazolinone [PMID 31629900]; niclosamide [PMID 36318118]; ozone [PMID 32699268]; piroxicam [PMID 21858171]; potassium chromate [PMID 22079256]; ribonucleotide; sodium arsenite [PMID 33939924]; tamibarotene [PMID 15498508]; tetrahydropalmatine [PMID 20109541]; valproic acid [PMID 23179753, 25192806, 25979313, 27188386, 29154799]; volatile organic compound [PMID 32699268]; vorinostat [PMID 27188386]; zinc sulfate [PMID 25162517].
EIF4A2 is in a complex with CAPRIN1.